Organism: Mus musculus
Source: CORUM 5.0

Subunits:
- Cbl
- Cd2ap

Complex: Cbl-Cd2ap complex